phaeomoniecin D biosynthetic gene cluster (FunBGCs FBGC00709)

Organism: Phaeomoniella chlamydospora UCRPC4
Core enzymes: NR-PKS, HR-PKS

Genes, in cluster order
- PcOGT1 (UCRPC4_g04261; KKY20072.1; 523 aa, +): glycosyltransferase PcOGT1
- UCRPC4_g04262 (KKY20073.1; 297 aa, -): hypothetical protein UCRPC4_g04262
- PcOGT2 (UCRPC4_g04263; KKY20074.1; 455 aa, -): glycosyltransferase PcOGT2
- UCRPC4_g04264 (KKY20075.1; 2177 aa, +): polyketide synthase UCRPC4_g04264
- UCRPC4_g04265 (KKY20076.1; 1288 aa, -): ABC transporter UCRPC4_g04265
- UCRPC4_g04266 (KKY20077.1; 2578 aa, +): polyketide synthase UCRPC4_g04266

References: PMID 38545685, doi:10.1021/jacs.3c12895